Curated chemical-gene interactions, Comparative Toxicogenomics Database
Organism: Homo sapiens

The compound results in decreased expression of mRNA:
- MYC (PMID 30107152)

Effects on cell and tissue processes:
- the compound results in increased activation of cysteine-type endopeptidase activity involved in apoptotic process, in Stomach, Cell Line, Tumor (PMID 30107152)
- the compound results in increased apoptotic process, in Stomach, Cell Line, Tumor (PMID 30107152)
- Doxorubicin promotes the reaction [the compound results in decreased cell growth], in Stomach, Cell Line, Tumor (PMID 30107152)
- the compound affects cell growth, in Stomach, Cell Line (PMID 30107152)
- the compound promotes the reaction [Doxorubicin results in decreased cell growth], in Stomach, Cell Line, Tumor (PMID 30107152)
- the compound results in decreased cell growth, in Stomach, Cell Line, Tumor (PMID 30107152)
- the compound affects cellular response to DNA damage stimulus, in Stomach, Cell Line (PMID 30107152)
- the compound results in increased cellular response to DNA damage stimulus, in Stomach, Cell Line, Tumor (PMID 30107152)
- the compound results in increased chromatin remodeling, in Stomach, Cell Line, Tumor, Cell Nucleus (PMID 30107152)
- the compound results in increased negative regulation of mitotic cell cycle, in Stomach, Cell Line, Tumor (PMID 30107152)
- the compound results in decreased wound healing, spreading of cells, in Stomach, Cell Line, Tumor (PMID 30107152)

Compound: (E)-2-((2-(benzo(d)thiazol-2-yl)hydrazono)methyl)-4-nitrophenol (MeSH C000628644)
